MNXR164234: fatty acid photodecarboxylase

Reaction: CO2 (MNXM13) + a long-chain alkane = hnu (MNXM517) + a long-chain fatty acid (MNXM726854)
Not balanced or not checked.
EC numbers: 4.1.1.106 (fatty acid photodecarboxylase)

The same reaction in each source database:
- MetaCyc RXN-19209: a long-chain fatty acid + hν + H+ => a long-chain alkane + CO2
